iECSF_1327: Tyrosine, Tryptophan, and Phenylalanine Metabolism
Organism: Escherichia coli SE15
23 reactions and 24 genes.

1. 3-deoxy-D-arabino-heptulosonate 7-phosphate synthetase, EC 2.5.1.54
   D-Erythrose 4-phosphate + H2O + Phosphoenolpyruvate => 2-Dehydro-3-deoxy-D-arabino-heptonate 7-phosphate + Phosphate  (cytosol)
   Genes: ECSF_2437 or ECSF_0680 or ECSF_1565

2. 3-dehydroquinate synthase, EC 4.2.3.4
   2-Dehydro-3-deoxy-D-arabino-heptonate 7-phosphate => 3-Dehydroquinate + Phosphate  (cytosol)
   Genes: ECSF_3210

3. 3-dehydroquinate dehydratase, irreversible, EC 4.2.1.10
   3-Dehydroquinate => 3-Dehydroshikimate + H2O  (cytosol)
   Genes: ECSF_1553

4. Shikimate dehydrogenase, EC 1.1.1.25, 1.1.1.282
   3-Dehydroshikimate + H+ + NADPH <=> NADP+ + Shikimate  (cytosol)
   Genes: ECSF_1552 or ECSF_3106

5. Shikimate kinase, EC 2.7.1.71
   ATP + Shikimate => ADP + H+ + Shikimate 5-phosphate  (cytosol)
   Genes: ECSF_3211 or ECSF_0349

6. 3-phosphoshikimate 1-carboxyvinyltransferase, EC 2.5.1.19
   Phosphoenolpyruvate + Shikimate 5-phosphate <=> 5-O-(1-Carboxyvinyl)-3-phosphoshikimate + Phosphate  (cytosol)
   Genes: ECSF_0829

7. Chorismate synthase, EC 4.2.3.5
   5-O-(1-Carboxyvinyl)-3-phosphoshikimate => Chorismate + Phosphate  (cytosol)
   Genes: ECSF_2206

8. Anthranilate synthase, EC 4.1.3.27
   Chorismate + L-Glutamine => Anthranilate + L-Glutamate + H+ + Pyruvate  (cytosol)
   Genes: ECSF_1241 and ECSF_1242

9. Acetyl-CoA:anthranilate acetyltransferase
   Acetyl-CoA + Anthranilate => N-Acetylanthranilate + CoA  (cytosol)
   Genes: ECSF_1379

10. Anthranilate phosphoribosyltransferase, EC 2.4.2.18
   Anthranilate + 5-Phospho-alpha-D-ribose 1-diphosphate => Diphosphate + N-(5-Phospho-D-ribosyl)anthranilate  (cytosol)
   Genes: ECSF_1241

11. Phosphoribosylanthranilate isomerase (irreversible), EC 5.3.1.24
   N-(5-Phospho-D-ribosyl)anthranilate => 1-(2-Carboxyphenylamino)-1-deoxy-D-ribulose 5-phosphate  (cytosol)
   Genes: ECSF_1240

12. Indole-3-glycerol-phosphate synthase, EC 4.1.1.48
   1-(2-Carboxyphenylamino)-1-deoxy-D-ribulose 5-phosphate + H+ => C'-(3-Indolyl)-glycerol 3-phosphate + CO2 + H2O  (cytosol)
   Genes: ECSF_1240

13. Tryptophan synthase (indoleglycerol phosphate), EC 4.2.1.20
   C'-(3-Indolyl)-glycerol 3-phosphate + L-Serine => Glyceraldehyde 3-phosphate + H2O + L-Tryptophan  (cytosol)
   Genes: ECSF_1238 and ECSF_1239

14. Tryptophanase (L-tryptophan), EC 4.1.99.1
   H2O + L-Tryptophan <=> Indole + Ammonium + Pyruvate  (cytosol)
   Genes: ECSF_3553

15. Tryptophan synthase (indole), EC 4.2.1.122, 4.2.1.20
   Indole + L-Serine => H2O + L-Tryptophan  (cytosol)
   Genes: ECSF_1238 and ECSF_1239

16. Tryptophan synthase (indoleglycerol phosphate), EC 4.1.2.8, 4.2.1.20
   C'-(3-Indolyl)-glycerol 3-phosphate => Glyceraldehyde 3-phosphate + Indole  (cytosol)
   Genes: ECSF_1238 and ECSF_1239

17. Phenylalanine transaminase, EC 2.6.1.57, 2.6.1.5, 2.6.1.9, 2.6.1.1
   2-Oxoglutarate + L-Phenylalanine <=> L-Glutamate + Phenylpyruvate  (cytosol)
   Genes: ECSF_3915 or ECSF_0849 or ECSF_3611

18. Tyrosine transaminase, EC 2.6.1.57, 2.6.1.5, 2.6.1.9, 2.6.1.1
   2-Oxoglutarate + L-Tyrosine <=> 3-(4-Hydroxyphenyl)pyruvate + L-Glutamate  (cytosol)
   Genes: ECSF_3915 or ECSF_0849

19. Chorismate mutase, EC 5.4.99.5
   Chorismate => Prephenate  (cytosol)
   Genes: ECSF_2435 or ECSF_2436

20. Prephenate dehydrogenase, EC 1.3.1.12
   NAD+ + Prephenate => 3-(4-Hydroxyphenyl)pyruvate + CO2 + NADH  (cytosol)
   Genes: ECSF_2436

21. Prephenate dehydratase, EC 4.2.1.91, 4.2.1.51
   H+ + Prephenate => CO2 + H2O + Phenylpyruvate  (cytosol)
   Genes: ECSF_2435

22. Quinate dehydrogenase, EC 1.1.1.24, 1.1.1.282
   NAD+ + Quinate <=> 3-Dehydroquinate + 2 H+ + NADH  (cytosol)
   Genes: ECSF_1552

23. Phospho-L-tyrosine phosphatase (periplasmic)
   H2O + Phosphotyrosine => Phosphate + L-Tyrosine  (periplasm)
   Genes: ECSF_3925